STK11: innate immunity interactions
Curated in InnateDB. Organism: Homo sapiens.

- STAT3 physically associates with STK11 promoter (physical association; STK11 DNA). chromatin immunoprecipitation assay, epithelial cell, breast adenocarcinoma cell line, PMID 24913037
- STAT5A physically associates with STK11 promoter (physical association; STK11 DNA). chromatin immunoprecipitation assay, epithelial cell, breast adenocarcinoma cell line, PMID 24913037